ALA transport in Acinetobacter baumannii ATCC 19606 = CIP 70.34 = JCM 6841
Subsystem of Curated model of A. baumannii ATCC 19606 (BioModels MODEL2406250008), a genome-scale metabolic model of Acinetobacter baumannii ATCC 19606 = CIP 70.34 = JCM 6841. It holds 1 reaction.

1. L-Alanine:sodium symporter
   External L-Alanine [extracellular] + External Sodium cation [extracellular] -> L-Alanine [cytoplasm] + Sodium cation [cytoplasm]